Ligand: BAY1125976
Type: synthetic organic

Targets:
1. AKT serine/threonine kinase 1 [AKT1] (allosteric modulator, negative; pIC50 8.3; human)
2. AKT serine/threonine kinase 2 [AKT2] (allosteric modulator, negative; pIC50 7.7; human)